# asm-2, Protein ASM-2 (Caenorhabditis elegans)

Lipid-related gene in the LIPID MAPS Proteome Database (LMP007814). Gene ID 181323. UniProt Q23498.

Synonyms: CELE_ZK455.4
Catalytic Activity: Sphingomyelin + H(2)O = N-acylsphingosine + phosphocholine.
Cofactor: Name=Zn(2+); Xref=ChEBI:CHEBI:29105; Evidence= ;
Function: Converts sphingomyelin to ceramide.
Pathway: Lipid metabolism; sphingolipid metabolism.
Similarity: Belongs to the acid sphingomyelinase family.
Similarity: Contains 1 saposin B-type domain.
Subcellular Location: Secreted . Note=Only the secreted form is enzymatically active.
GO function: hydrolase activity, acting on glycosyl bonds (IEA); sphingomyelin phosphodiesterase activity (IDA)
GO process: ceramide biosynthetic process (IDA); sphingomyelin catabolic process (IDA)
GO component: extracellular region (IDA); intracellular (IDA)
Domains: Calcineurin-like phosphoesterase domain, apaH type; Metallo-dependent phosphatase-like; Saposin B; Saposin-like; Saposin-like type B, 1; Sphingomyelin phosphodiesterase